Cyp1a2, cytochrome P450, family 1, subfamily a, polypeptide 2 (Mus musculus)
============================================================

Lipid-related gene in the LIPID MAPS Proteome Database (LMP000852). Gene ID 13077. UniProt P00186.

Synonyms: CP12; Cyp1a1; P450-3
Map Location: 9 B 9 31.3 cM
Catalytic Activity: RH + reduced flavoprotein + O(2) = ROH + oxidized flavoprotein + H(2)O.
Cofactor: Note=Heme group. ;
Function: Cytochromes P450 are a group of heme-thiolate monooxygenases.
Similarity: Belongs to the cytochrome P450 family.
Subcellular Location: Endoplasmic reticulum membrane .
GO function: aromatase activity (IEA); caffeine oxidase activity (IEA); demethylase activity (IEA); heme binding (IEA); iron ion binding (IEA); oxidoreductase activity, acting on paired donors, with incorporation or reduction of molecular oxygen, reduced flavin or flavoprotein as one donor, and incorporation of one atom of oxygen (IDA)
GO process: alkaloid metabolic process (IEA); cellular aromatic compound metabolic process (IMP); cellular respiration (IMP); cellular response to cadmium ion (IDA); dibenzo-p-dioxin metabolic process (IMP); drug metabolic process (IMP); exogenous drug catabolic process (IEA); hydrogen peroxide biosynthetic process (IMP); lung development (IMP); monocarboxylic acid metabolic process (IEA); monoterpenoid metabolic process (IEA); oxidative deethylation (IEA); oxidative demethylation (IEA); porphyrin-containing compound metabolic process (IMP); post-embryonic development (IMP); regulation of gene expression (IMP); response to estradiol (IEA); response to immobilization stress (IEA); response to lipopolysaccharide (IEA); steroid catabolic process (IEA); toxin biosynthetic process (IEA); toxin metabolic process (IMP)
GO component: endoplasmic reticulum membrane (IEA)
Domains: Cytochrome P450; Cytochrome P450, E-class, group I; Cytochrome P450, E-class, group I, CYP1; Cytochrome P450, conserved site